Equation: a beta-D-galactosyl-(1->4)-N-acetyl-beta-D-glucosaminyl derivative + UDP-N-acetyl-alpha-D-glucosamine = an N-acetyl-beta-D-glucosaminyl-(1->6)-beta-D-galactosyl-(1->4)-N-acetyl-beta-D-glucosaminyl derivative + UDP + H(+)
Participants:
- a beta-D-galactosyl-(1->4)-N-acetyl-beta-D-glucosaminyl derivative [β-D-galactosyl-(1→4)-N-acetyl-β-D-glucosaminide]: CHEBI:133507; formula C14H24NO11R, charge 0; SMILES *O[C@@H]1O[C@H](CO)[C@@H](O[C@@H]2O[C@H](CO)[C@H](O)[C@H](O)[C@H]2O)[C@H](O)[C@H]1NC(C)=O
- UDP-N-acetyl-alpha-D-glucosamine [UDP-N-acetyl-α-D-glucosamine(2−)]: CHEBI:57705; formula C17H25N3O17P2, charge -2; SMILES CC(=O)N[C@H]1[C@@H](OP(=O)([O-])OP(=O)([O-])OC[C@H]2O[C@@H](n3ccc(=O)[nH]c3=O)[C@H](O)[C@@H]2O)O[C@H](CO)[C@@H](O)[C@@H]1O
- an N-acetyl-beta-D-glucosaminyl-(1->6)-beta-D-galactosyl-(1->4)-N-acetyl-beta-D-glucosaminyl derivative [N-acetyl-β-D-glucosaminyl-(1→6)-β-D-galactosyl-(1→4)-N-acetyl-β-D-glucosaminide]: CHEBI:138025; formula C22H37N2O16R, charge 0; SMILES *O[C@@H]1O[C@H](CO)[C@@H](O[C@@H]2O[C@H](CO[C@@H]3O[C@H](CO)[C@@H](O)[C@H](O)[C@H]3NC(C)=O)[C@H](O)[C@H](O)[C@H]2O)[C@H](O)[C@H]1NC(C)=O
- UDP [UDP(3−)]: CHEBI:58223; formula C9H11N2O12P2, charge -3; SMILES O=c1ccn([C@@H]2O[C@H](COP(=O)([O-])OP(=O)([O-])[O-])[C@@H](O)[C@H]2O)c(=O)[nH]1
- H(+) [hydron]: CHEBI:15378; formula H, charge 1; SMILES [H+]
Reaction SMILES (left to right): *O[C@@H]1O[C@H](CO)[C@@H](O[C@@H]2O[C@H](CO)[C@H](O)[C@H](O)[C@H]2O)[C@H](O)[C@H]1NC(C)=O.CC(=O)N[C@H]1[C@@H](OP(=O)([O-])OP(=O)([O-])OC[C@H]2O[C@@H](N3C=CC(=O)NC3=O)[C@H](O)[C@@H]2O)O[C@H](CO)[C@@H](O)[C@@H]1O>>*O[C@@H]1O[C@H](CO)[C@@H](O[C@@H]2O[C@H](CO[C@]3([H])O[C@H](CO)[C@@H](O)[C@H](O)[C@H]3NC(C)=O)[C@H](O)[C@H](O)[C@H]2O)[C@H](O)[C@H]1NC(C)=O.O=C1C=CN([C@@H]2O[C@H](COP(=O)([O-])OP(=O)([O-])[O-])[C@@H](O)[C@H]2O)C(=O)N1.[H+]
Status: approved, chemically balanced.
General form of 1 reaction(s):
- a beta-D-Gal-(1->4)-beta-D-GlcNAc-(1->3)-beta-D-Gal-(1->4)-beta-D-GlcNAc derivative + UDP-N-acetyl-alpha-D-glucosamine = a beta-D-Gal-(1->4)-beta-D-GlcNAc-(1->3)-[beta-D-GlcNAc-(1->6)]-beta-D-Gal-(1->4)-N-acetyl-beta-D-GlcNAc derivative + UDP + H(+) (RHEA:54820)

Literature: PMID:9915862, PMID:10811884, PMID:6219989

Enzyme classification: EC 2.4.1.150, N-acetyllactosaminide beta-1,6-N-acetylglucosaminyltransferase
Gene Ontology function: GO:0008109 N-acetyllactosaminide beta-1,6-N-acetylglucosaminyltransferase activity
Cross-references: KEGG R02790
Rhea entry RHEA:17413.
